Organism: Homo sapiens

Regulation collected from pathway and interaction resources:
1. AR (Androgen receptor) regulates transcription of [this gene product] [HTRIdb; PMID 20610535]

Intercellular roles and location: intracellular

Target: MYO1H
Identifier: Q8N1T3
Protein name: Unconventional myosin-Ih